Pathway figure: Metabolic Requirements for Pathogen Response
Paper: Metabolic Plasticity of Neutrophils: Relevance to Pathogen Responses and Cancer. Thomas Rogers, et al. Trends Cancer. ;7(8):700-713. PMC9270875, F2
Text mining of the figure suggests these Homo sapiens genes: LDHA, LDHB, G6PD, GLS

Caption: During infection, microbial byproducts are detected by neutrophils in the bone marrow, prompting granulopoiesis. Upon arriving to the site of infection, neutrophils engulf pathogens into the phagolysosome. Once engulfed, superoxide and other reactive oxygen species (ROS) are produced by the NADPH oxidase protein complex within the phagolysosome in a process termed the ‘oxidative burst’ []. NADPH, the substrate of NADPH oxidase, is produced by glucose-6-phosphate dehydrogenase (G6PD) and 6-phosphogluconate dehydrogenase (6PGD) in the oxidative branch of the pentose phosphate pathway (PPP), and possibly by other enzymes, including NADPH-dependent isoforms of isocitrate dehydrogenase and malic enzyme. Shunting of carbons into the PPP is thought to be the predominant source of cytosolic NADPH in these cells. When glucose is limiting, neutrophils can maintain ATP production and carbon flux through the PPP by breaking down glycogen []. Glutamine uptake has also been shown to promote NAPDH oxidase activity in neutrophils, but whether this effect involves glutamine-dependent NAPDH production has not been fully examined. To suppress pathogen dissemination, neutrophils also secrete neutrophil extracellular traps (NETs), comprising granule proteins and DNA fragments. These NETs bind bacteria and degrade viral and bacterial proteins. Metabolically, similar to the ‘oxidative burst’, glycolysis and G6PD expression support NET formation []. Abbreviations: α-KG, α-ketoglutaric acid; GA3P, glyceraldehyde 3-phosphate; GLS, glutaminase; OAA, oxaloacetic acid; 3PG, 3-phosphoglyceric acid.
